Complex: TRAPP complex
Organism: Saccharomyces cerevisiae S288C
Source: CYC2008 curated catalogue

Subunits:
1. BET3
2. BET5
3. GSG1
4. KRE11
5. TRS120
6. TRS130
7. TRS20
8. TRS23
9. TRS31
10. TRS33

Method: Affinity Capture-Western,Affinity Capture-MS
References: PMID 10727015